# Arnica
KEGG drug D12025

[Properties]
Source: Arnica montana
Component: Sesquiterpene lactones, Arnifolin, Helenalin, Flavonoid, Luteolin, Kaempferol, Essential  oil, Thymol, Cumarins

[Efficacy]
Analgesic, Antiseptic, Blood circulation promotor

[Classification]
Risk category of Japanese OTC drugs > Second-class OTC drugs > Crude drugs > Arnica
Risk category of Japanese OTC drugs > Third-class OTC drugs > Crude drugs > Arnica
Crude drugs > Dicot plants: asterids > Asteraceae (daisy family)

[Comment]
Asteraceae Arnica flower

[Cross-references]
PubChem: 497620438
